Regulated entity: NCF2
Type: protein
Organism: Homo sapiens
Identifier: P19878
Protein name: Neutrophil cytosol factor 2

Curated causal relations that act on it:
- IRF8 (Interferon regulatory factor 8) increases the expression of NCF2 by transcriptional regulation (indirect).
  Evidence (PMID 11483597; Homo sapiens, U-937 cell): we found that tyrosine phosphorylated ICSBP activates CYBB and NCF2 transcription, during late myeloid differentiation, by interacting with PU.1, IRF1 and CBP.